Organism: Mus musculus

Ligands in cell-cell communication lists:
Ifnl2 (Interferon lambda-2): listed by Baccin 2020, Cain 2020, NicheNet v1, OmniPath ligrecextra, Yuzwa 2016; stimulation; Cytokine; secreted ligand; curators' verdict: not expressed; PMID 12469119, 28329704, 23331499, 17208301, 12974481, 20934432
Ifnl3 (Interferon lambda-3): listed by Cain 2020, OmniPath ligrecextra; stimulation; PMID 12469119, 28329704, 23331499, 17208301, 12974481, 20934432
IL29: listed by Yuzwa 2016
Il10 (Interleukin-10): listed by LIANA mouse consensus

Receptor: Ifnlr1
Protein name: Interferon lambda receptor 1